HSV-1 deregulates host miRNAs
Herpes Simplex Virus 1 Deregulation of Host MicroRNAs. Maja Cokarić Brdovčak, et al. Noncoding RNA. 2018 Dec;4(4):36. PMC6316616, F2

HSV-1 deregulates host miRNAs. A schematic representation of reported deregulated host miRNAs in HSV-1 infection and miRNAs with pro/antiviral functions. HSV-1 infects cells and triggers massive changes in host cell miRNAome. Many miRNAs have been found to be upregulated (arrow up within the nucleus) or downregulated (arrow down in the nucleus). These miRNAs regulate different host (blue boxes) or viral transcripts (light blue box) with functions in (a) regulation of apoptosis, (b) antiviral immunity, (c) inhibition of viral replication, and (d) miRNAs with targets not known depicted in separate boxes. During early infection (EI), miR-23a is downregulated, while later in the infection (LI) miR-23a is upregulated. The exact targets of miR-155 and miR-146a have not been identified; however, they regulate host immune response (yellow boxes) by regulating T-cell differentiation and the arachidonic acid cascade (AA cascade) pathway, respectively. Upregulated miR-132 activates Ras by removing Ras-GAP, leading to corneal neovascularization (CV). Neuron-specific miR-138 regulates virus protein ICP0. Arrows indicate positive regulation. PD-1: Programmed cell death protein 1; PDCD-4: Programmed cell death protein 4; IRF1: Interferon regulatory factor 1; CFH: Complement factor H; TNFα: Tumor necrosis factor alpha; IFNβ/γ: Interferon beta/gamma; MALT1: Mucosa-associated lymphoid tissue lymphoma translocation gene 1; NF-κB: Nuclear factor kappa-light-chain-enhancer of activated B cells; Ras-GAP: Ras–glyceraldehyde-3-phosphate; ICP0: Infected cell polypeptide 0; ATP5B: ATP synthase subunit beta; GRSF1: G-rich sequence factor 1; ARHGAP21: Rho GTPase-Activating Protein 21; Cdc42: Cell division control protein 42 homolog.

Candidate Homo sapiens genes, from OCR of the figure and alias matching: PDCD4, MIR23A, MIR132, GRSF1, IRF1, ARHGAP21, MIR649, CDC42, CFH, IFNG, MALT1
